9-hydroxyrubrofusarin (cpd32053) in ModelSEED biochemistry

formula C15H12O6, charge 0, mass 288.256; SMILES COc1cc(=O)c2c(O)c3c(O)cc(C)oc3cc2c1O; InChIKey QDWGXFAJQVRURV-UHFFFAOYSA-N

MetaCyc CPD-18243

Formed in:
- O2 + H+ + Rubrofusarin + NADH-P-OR-NOP <=> H2O + NAD-P-OR-NOP + 9-hydroxyrubrofusarin (rxn45010)
Consumed in:
- O2 + NADH-P-OR-NOP + 2 9-hydroxyrubrofusarin <=> 2 H2O + H+ + NAD-P-OR-NOP + dimeric 9-hydroxyrubrofusarin (rxn47465)